Causal activity model. Organism: Homo sapiens.

1. ubiquitin protein ligase activity, enabled by RNF25 [PMID 37951215]
   occurs in: cytosolic ribosome [PMID 36638793]
   part of: protein-RNA covalent cross-linking repair [PMID 37951215]
   is causally upstream of, positive effect (+) step 3 (RNF14 ubiquitin protein ligase activity) [PMID 36638793]
2. stalled ribosome sensor activity, enabled by GCN1 [PMID 36638793]
   occurs in: cytosolic ribosome [PMID 36638793]
   part of: protein-RNA covalent cross-linking repair [PMID 37951215]
   directly positively regulates (+) step 3 (RNF14 ubiquitin protein ligase activity) [PMID 36638793]
3. ubiquitin protein ligase activity, enabled by RNF14 [PMID 36638793]
   occurs in: cytosolic ribosome [PMID 36638793]
   part of: protein K6-linked ubiquitination (part of protein-RNA covalent cross-linking repair) [PMID 37951215, PMID 37951216]

Gene products: GCN1, RNF14, RNF25

Model: resolution of RNA-protein cross-links by GCN1, RNF14 and RNF25, leading to K6-linked ubiquitination and degradation of RNA-protein cross-links (Human)